dvl2 (ZFIN:ZDB-GENE-041118-20)
Organism: Danio rerio
Type: Gene Ontology causal activity model

Annotated activities:
- dvl2 acts causally upstream of or within head development [PMID 25439725]
- dvl2 acts causally upstream of or within cell migration in hindbrain [PMID 17392791]
- dvl2 acts causally upstream of or within convergent extension involved in axis elongation [PMID 16547521]
- dvl2 acts causally upstream of or within post-anal tail morphogenesis [PMID 21610036]
- dvl2 has protein binding [PMID 19395640]
Other statements:
- dvl2 (located in cell cortex) [PMID 21074723]
- dvl2 (located in spindle) [PMID 21074723]